Aging induces qualitative changes in various niches in the heart
Role of Vascular Niche in Cardiac Aging. Soichiro Ikeda, et al. Circ Res. 2025 Nov 07;137(11). PMC12712850, F1

Aging induces qualitative changes in various niches in the heart. In particular, that associated with large vessels (the vascular niche, niche 7 according to Rodriguez Morales et al4), containing smooth muscle cells (SMCs), macrophages (MPs) and fibroblasts, becomes hotspots of senescent cells, Lyve1− MPs are recruited, and inflammation and fibrosis are stimulated. At the molecular level, the C3:C3ar1 interaction promotes fibroblast-MP interaction and MP polarization. The niche activates the immune inhibitory (don’t eat me) pathway, including Cd47 and signal regulatory protein α (Sirpa), to prevent phagocytosis of senescent cells by MPs. Other cytokines secreted from senescent cells may promote inflammaging and pathological remodeling. Although senescent hotspots are not abundant, niches containing cardiomyocytes (CMs) (niches 3, 4, 5, 8 and 9) exhibit age-dependent changes in genes involved in circadian regulation and hepatic stellate cell activation (Acta2, Cygb and Rps6ka1), the contributions of which to cardiac aging remain to be elucidated

Text mining of the figure suggests these Homo sapiens genes: CLOCK, CYGB, ACTA2, RPS6KA1, CD68, LYVE1, SIRPA, C3AR1
